Level of organisation: Cellular
Upstream events: Increased microRNA expression
Downstream events: Increased activation, Nuclear factor kappa B (NF-kB)
Taxa (evidence): human and other cells in culture (moderate), mice (moderate)
Life stages: Adult, reproductively mature (moderate)
Sex: Female (moderate)

Name: Decreased SIRT1 expression
Key event 1981, AOP-Wiki

Part of:
- DNA damage and mutations leading to Metastatic Breast Cancer (AOP 443, as key event)

How it works:
Biological state:
Mammalian SIRTs include seven proteins (SIRT1-7) with deacetylase activity belonging to the class III histone deacetylase family. SIRTs share homology with the yeast deacetylase Sir2, and have different sequences and lengths in both their N- and C-terminal domains (Carafa, V. et al 2012). Expressed from bacteria to humans (Vaquero, A. 2009), SIRTs target histone and non-histone proteins.
Localization of SIRTs is restricted to mitochondria, cytoplasm and nucleus The location of SIRT1, SIRT6, and SIRT7 is predominantly in the nucleus, while SIRT2 in the cytosol, and SIRT3, SIRT4, and SIRT5 are in the mitochondria. Depending on their role in regulating different pathways, SIRTs relocalize under different conditions such as cell cycle phase, tissue type, developmental stage, stress condition, and metabolic status which has been documented in the literature. (McGuinness, D. et al 2011). As per Mitchishita et al, SIRT1, SIRT2, and SIRT7 are often found in both the nucleus and cytoplasm (Michishita, E et al 2005).
Cellular pathways like DNA repair, transcriptional regulation, metabolism, aging, and senescence are modulated by Sirtuins. This has created sufficient interest with Sirtuins as target in cancer research as the above mentioned functions are involved in initiation and progression of cancer. Evidence have suggested the association of SIRTs with metabolism-associated TFs, MYC and hypoxia inducible factor-1 (HIF-1), in terms of energy metabolic reprogramming.( Zwaans, B. M. et al 2014)
The biological effect of SIRTs in cancer is either tumor suppression or tumor promoter (oncogenes) action by altering the cell proliferation, differentiation, and death which in turn depends on cell context and experimental conditions. These two totally opposite function of SIRTs on cancer cell is remains a highly debated and controversial topic. Whether SIRTs act as tumor suppressors or promoters depends on (i) their The different expression levels of SIRTS in tumors and its effects on cell cycle, cell growth, death, their action on specific proto-oncogene and onco-suppressor proteins will determine SIRTs role as tumor suppressor or tumor promoters (Deng, C. X. 2009).
Sirtuin Reactions
The NAD+-dependent deacetylation is well known enzymatic reaction catalyzed by SIRTs. Deacetylation reaction begins with amide cleavage from NAD+ with the formation of nicotinamide and an intermediate of reaction, O-ADP-ribose. This intermediate formed is necessary for the deacetylation process by which SIRTs catalyze the transfer of one acetyl group from a lysine to O-ADP-ribose moiety to form O-acetyl-ADP-ribose and the deacetylated lysine product. This reaction requires a mole equivalent of NAD+ per acetyl group removed and is controlled by the cellular [NAD]/[NADH] ratio (Sauve, A. A. 2010 and Shi, Y. et al 2013).
Among the SIRTs family, only SIRT1, SIRT2, and SIRT3 possess a robust deacetylase activity even though SIRT enzymes are primarily known as protein deacetylases. SIRT4, SIRT5, SIRT6, and SIRT7) exhibit a weak or no detectable deacetylation activity at all.Through these reactions, SIRTs are able to regulate several key cellular processes (Jiang, H., et al 2013 and Zhang, S. et al 2017).
Biological compartments:
Regulation of gene expression takes place in the cell, subcellular site being nucleus.
General role in biology:
Silent Inflammation Regulator 2 (SIR2) proteins belong to the family of histone deacetylases (HDACs) that catalyze deacetylation of both histone and non- histone lysine residues.
Mammalian sirtuins (SIRT1-7) are involved in diverse biological processes including energy metabolism, lifespan and health span regulation (Longo VD et al 2006). Mammalian sirtuins possess will bring about an array of biological functions through its enzymatic activity such as histone deacetylase, mono-ADP-ribosyltransferase, desuccinylase, demalonylase, demyristoylase, and depalmitoylase activity (Michan S et al 2007). SIRT1 located in the nucleus play an important role in genomic stability, telomere maintenance, and cell survival (Chen J et al 2011 and, Haigis MC et al 2006).
Among the 7 SIRTs, SIRT1 is the largest in terms of total DNA and amino acid sequence studied sirtuin [Fang, Y. and M.B. Nicholl 2011]. SIRT1, a class 3 histone deacetylase, is implicated in the modulation of apoptosis, senescence, proliferation, and aging. It’s actions arebrought about by cellular nicotinamide adenosine dinucleotide (NAD+) which acts as a cofactor for deacetylation reactivity. The liberated nicotinamide from NAD+, generates a novel metabolite o-acetyl-ADP-ribose . SIRT1 can mediate the actions at translational level. Various mechanisms have been proposed to be involved in dysregulation of SIRT1 in cancer cells [Yao, C., et al.2016]. In human breast, lung and prostate cancers SIRT1 is significantly elevated . It plays a role in tumorigenesis by anti-apoptotic activity through oncogene and epigenetic regulator action.[ Saunders, L. and E. Verdin 2007]. SIRT1 deacetylates pro-apoptotic proteins such as p53 and promotes cell survival under genotoxic and oxidative stresses [Kojima, K., et al 2010]. It’s critical role in multiple aspects of resistance to anti-cancer drugs is also well documented [Duan, K., et al 2015]. Therefore, SIRT1 overexpression is associated with the subsequent higher level of tumor cell proliferation, invasion, and migration [Wang, X., et al 2016].
SIRT1 expression is increased in human colon cancer, acute myeloid leukemia, and some skin can- cers (Bradbury, C. A et al 2005, Hida, Y. et al 2007, Huffman, D. M. et al 2007 and Stunkel, W.2007). SIRT1 , by interacting with and inhibiting p53 may act as tumor promoter (van Leeuwen, I., and Lain, S. 2009). Repression of tumor suppression protein expression and DNA repair protein ,are other roles of SIRT1 in cancer cells. In colon cancer , SIRT1 limits β-catenin signaling while in breast cancer it interacts with BRCA1 signaling . However it has been observed that SIRT1 expression is decreased in ovarian cancer, glioblastoma, and bladder carcinoma (Deng, C. X. 2009). In these cancers , SIRT1 might serve as a tumor suppressor by blocking oncogenic pathways. Thus SIRT1 can serve as a tumor promoter or tumor suppressor, depending on the oncogenic pathways specific to particular tumors.
In hepatocellular carcinoma , SIRT1 was overexpressed in HCC cells and tissues, and significantly promoted the migration and invasion ability of HCC cells by inducing the epithelial and �mesenchymal transition[Hao C et al 2014]. This in vivo study also supported the oncogenic functions of SIRT1 in enhancing metastasis[Hao C et al 2014]. Bae et al [Bae HJ et al 2014] found that knockdown of SIRT1 inhibited cell growth by transcriptional deregulation of cell cycle proteins, leading to hypophosphorylation of pRb, which inactivated E2F/ DP1 target gene transcription, and thereby caused the G1/S cell cycle arrest. In addition, miR-29c was identified as a suppressor of SIRT1 by comprehensive miRNA profiling and ectopic miR-29c expression recapitulated SIRT1 knockdown effects in HCC cells [Bae HJ et al 2014]. To contradict the above findings, Zhang et al [Zhang ZY et al 2015] reported that SIRT1 has anti-carcinogenic effects in HCC via the AMPK� mammalian target of rapamycin (mTOR) pathway. They evaluated the relationship between p53 mutations and activation of SIRT1 in 252 patients with hepatitis B virus �positive HCC and found that activated SIRT1 was associated with a longer recurrence free survival in HCC tissues harbouring mutant p53. He reported that inhibition of SIRT1 increased cell growth, bearing mutated p53, by suppressing AMPK activity and enhancing mTOR activity.The conflicting results from different published data indicated that SIRT1 is multi-functional gene and its biological features are left unsolved.
These above evidence indicates the involvement of SIRTs in regulating three important tumor processes: epithelial-to-mesenchymal transition (EMT), invasion, and metastasis. Many SIRTs are responsible for cellular metabolic reprogramming and drug resistance by inactivating cell death pathways and promoting uncontrolled proliferation. These observations are for the future development of novel tailored SIRT-based cancer therapies.
Wang et al showed that SIRT1 expression was increased in several cancer cell lines, and is generally associated with poor prognosis and overall survival (Wang, C., et al 2017). Vaziri et al reported that SIRT1 interacted with P53, triggering its deacetylation in Lys382 residue, and determined a block of all P53-dependent pathways, leading to uncontrolled cell cycle and inactivation of the apoptotic process (Vaziri, H., et al 2011).
SIRT1 has a function in metastasis and invasiveness in several cancers that has been reported in several studies. Among them ,the deacetylation of many proteins involved in tumor suppressor processes or DNA damage repair, and the inactivation of specific pathways support the role of SIRT1 as a tumor promoter. The role of SIRT1 in the initiation, promotion, and progression of several malignant tumors including prostate cancer (Jung-Hynes, B. et al 2009), breast cancer (Jin, X., et al 2018), lung cancer (Han, L. et al 2013) and gastric cancer (Han, L. et al 2013) are well documented. Wilking el al showed in his in vitro experiments that the inhibition of SIRT1 by treatment with small molecule SIRT1 inhibitors determines a significant decrease in cell growth, proliferation and viability (Wilking, M. J., et al 2014).

How it is measured or detected:
| Method/ measurement reference | Reliability | Strength of evidence | Assay fit for purpose | Repeatability/ reproducibility | Direct measure
Human tissues | qRT-PCR,Western blotting,Luciferase reporter assay H2,H4,H7,H8,H9 Micro-array (Shen ZL et al 2016) | yes | Strong | Yes | Yes | Yes
Human cell lines | Micro-array, qRT-PCR,Western blotting,Luciferase reporter assay (Guo S et al 2020, Bae HJ et al 2014, Zhou J et al 2017, Fu H et al 2018, Lian B et al 2018 Guan Y et al 2017 Yang X et al 2014) | yes | Strong | Yes | Yes | Yes
Mouse | qRT-PCR,Western blotting,Luciferase reporter assay,ELISA,cell culture Bai XZ et al 2018 | yes | Moderate | Yes | Yes | Yes

Taxonomic applicability:
Decreased SIRT1 expression is known to be highly conserved throughout evolution and is present from humans to invertebrates.

References:
Bae, H. J., Noh, J. H., Kim, J. K., Eun, J. W., Jung, K. H., Kim, M. G., ... & Nam, S. W. (2014). MicroRNA-29c functions as a tumor suppressor by direct targeting oncogenic SIRT1 in hepatocellular carcinoma. Oncogene, 33(20), 2557-2567. Bae, H. J., Noh, J. H., Kim, J. K., Eun, J. W., Jung, K. H., Kim, M. G., ... & Nam, S. W. (2014). MicroRNA-29c functions as a tumor suppressor by direct targeting oncogenic SIRT1 in hepatocellular carcinoma. Oncogene, 33(20), 2557-2567. Bai, X. Z., Zhang, J. L., Liu, Y., Zhang, W., Li, X. Q., Wang, K. J., ... & Hu, D. H. (2018). MicroRNA-138 aggravates inflammatory responses of macrophages by targeting SIRT1 and regulating the NF-κB and AKT pathways. Cellular Physiology and Biochemistry, 49(2), 489-500. Bradbury, C. A., Khanim, F. L., Hayden, R., Bunce, C. M., White, D. A., Drayson, M. T., ... & Turner, B. M. (2005). Histone deacetylases in acute myeloid leukaemia show a distinctive pattern of expression that changes selectively in response to deacetylase inhibitors. Leukemia, 19(10), 1751-1759. Carafa, V., Nebbioso, A., & Altucci, L. (2012). Sirtuins and disease: the road ahead. Frontiers in pharmacology, 3, 4. Chen, J., Zhang, B., Wong, N., Lo, A. W., To, K. F., Chan, A. W., ... & Ko, B. C. (2011). Sirtuin 1 is upregulated in a subset of hepatocellular carcinomas where it is essential for telomere maintenance and tumor cell growth. Cancer research, 71(12), 4138-4149.. Deng, C. X. (2009). SIRT1, is it a tumor promoter or tumor suppressor?. International journal of biological sciences, 5(2), 147. Duan, K., Ge, Y. C., Zhang, X. P., Wu, S. Y., Feng, J. S., Chen, S. L., ... & Fu, C. H. (2015). miR-34a inhibits cell proliferation in prostate cancer by downregulation of SIRT1 expression. Oncology letters, 10(5), 3223-3227. Fang, Y., & Nicholl, M. B. (2011). Sirtuin 1 in malignant transformation: friend or foe?. Cancer letters, 306(1), 10-14. Fu, H., Song, W., Chen, X., Guo, T., Duan, B., Wang, X., ... & Zhang, C. (2018). MiRNA-200a induce cell apoptosis in renal cell carcinoma by directly targeting SIRT1. Molecular and cellular biochemistry, 437(1), 143-152. Guan, Y., Rao, Z., & Chen, C. (2018). miR-30a suppresses lung cancer progression by targeting SIRT1. Oncotarget, 9(4), 4924. Guo, S., Ma, B., Jiang, X., Li, X., & Jia, Y. (2020). Astragalus polysaccharides inhibits tumorigenesis and lipid metabolism through miR-138-5p/SIRT1/SREBP1 pathway in prostate cancer. Frontiers in Pharmacology, 11, 598. Haigis, M. C., & Guarente, L. P. (2006). Mammalian sirtuins—emerging roles in physiology, aging, and calorie restriction. Genes & development, 20(21), 2913-2921. Han, L., Liang, X. H., Chen, L. X., Bao, S. M., & Yan, Z. Q. (2013). SIRT1 is highly expressed in brain metastasis tissues of non-small cell lung cancer (NSCLC) and in positive regulation of NSCLC cell migration. International journal of clinical and experimental pathology, 6(11), 2357. Hao, C., Zhu, P. X., Yang, X., Han, Z. P., Jiang, J. H., Zong, C., ... & Wei, L. X. (2014). Overexpression of SIRT1 promotes metastasis through epithelial-mesenchymal transition in hepatocellular carcinoma. BMC cancer, 14(1), 1-10. Hida, Y., Kubo, Y., Murao, K., & Arase, S. (2007). Strong expression of a longevity-related protein, SIRT1, in Bowen’s disease. Archives of dermatological research, 299(2), 103-106. Huffman, D. M., Grizzle, W. E., Bamman, M. M., Kim, J. S., Eltoum, I. A., Elgavish, A., & Nagy, T. R. (2007). SIRT1 is significantly elevated in mouse and human prostate cancer. Cancer research, 67(14), 6612-6618. Jiang, G., Wen, L., Zheng, H., Jian, Z., & Deng, W. (2016). miR‐204‐5p targeting SIRT1 regulates hepatocellular carcinoma progression. Cell biochemistry and function, 34(7), 505-510. Jiang, H., Khan, S., Wang, Y., Charron, G., He, B., Sebastian, C., ... & Lin, H. (2013). SIRT6 regulates TNF-α secretion through hydrolysis of long-chain fatty acyl lysine. Nature, 496(7443), 110-113. Jin, X., Wei, Y., Xu, F., Zhao, M., Dai, K., Shen, R., ... & Zhang, N. (2018). SIRT1 promotes formation of breast cancer through modulating Akt activity. Journal of Cancer, 9(11), 2012. Jung-Hynes, B., Nihal, M., Zhong, W., & Ahmad, N. (2009). Role of sirtuin histone deacetylase SIRT1 in prostate cancer: a target for prostate cancer management via its inhibition?. Journal of Biological Chemistry, 284(6), 3823-3832.. Kojima, K., Fujita, Y., Nozawa, Y., Deguchi, T., & Ito, M. (2010). MiR‐34a attenuates paclitaxel‐resistance of hormone‐refractory prostate cancer PC3 cells through direct and indirect mechanisms. The Prostate, 70(14), 1501-1512. Lian, B., Yang, D., Liu, Y., Shi, G., Li, J., Yan, X., ... & Zhang, R. (2018). miR-128 targets the SIRT1/ROS/DR5 pathway to sensitize colorectal cancer to TRAIL-induced apoptosis. Cellular Physiology and Biochemistry, 49(6), 2151-2162. Longo, V. D., & Kennedy, B. K. (2006). Sirtuins in aging and age-related disease. Cell, 126(2), 257-268. Luo, J., Chen, P., Xie, W., & Wu, F. (2017). MicroRNA-138 inhibits cell proliferation in hepatocellular carcinoma by targeting Sirt1. Oncology reports, 38(2), 1067-1074. McGuinness, D., McGuinness, D. H., McCaul, J. A., & Shiels, P. G. (2011). Sirtuins, bioageing, and cancer. Journal of aging research, 2011. Michan, S., & Sinclair, D. (2007). Sirtuins in mammals: insights into their biological function. Biochemical Journal, 404(1), 1-13. Michishita, E., Park, J. Y., Burneskis, J. M., Barrett, J. C., & Horikawa, I. (2005). Evolutionarily conserved and nonconserved cellular localizations and functions of human SIRT proteins. Molecular biology of the cell, 16(10), 4623-4635. Saunders, L. R., & Verdin, E. (2007). Sirtuins: critical regulators at the crossroads between cancer and aging. Oncogene, 26(37), 5489-5504. Sauve, A. A. (2010). Sirtuin chemical mechanisms. Biochimica et Biophysica Acta (BBA)-Proteins and Proteomics, 1804(8), 1591-1603.. Shen, Z. L., Wang, B., Jiang, K. W., Ye, C. X., Cheng, C., Yan, Y. C., ... & Wang, S. (2016). Downregulation of miR-199b is a
ssociated with distant metastasis in colorectal cancer via activation of SIRT1 and inhibition of CREB/KISS1 signaling. Oncotarget, 7(23), 35092. Shi, Y., Zhou, Y., Wang, S., & Zhang, Y. (2013). Sirtuin deacetylation mechanism and catalytic role of the dynamic cofactor binding loop. The journal of physical chemistry letters, 4(3), 491-495. Shuang, T., Wang, M., Zhou, Y., & Shi, C. (2015). Over-expression of Sirt1 contributes to chemoresistance and indicates poor prognosis in serous epithelial ovarian cancer (EOC). Medical oncology, 32(12), 1-7. Stünkel, W., Peh, B. K., Tan, Y. C., Nayagam, V. M., Wang, X., Salto‐Tellez, M., ... & Wood, J. (2007). Function of the SIRT1 protein deacetylase in cancer. Biotechnology Journal: Healthcare Nutrition Technology, 2(11), 1360-1368. Tian, Z., Jiang, H., Liu, Y., Huang, Y., Xiong, X., Wu, H., & Dai, X. (2016). MicroRNA-133b inhibits hepatocellular carcinoma cell progression by targeting Sirt1. Experimental cell research, 343(2), 135-147. van Leeuwen, I., & Lain, S. (2009). Sirtuins and p53. Advances in cancer research, 102, 171-195. Vaquero, A. (2009). The conserved role of sirtuins in chromatin regulation. International Journal of Developmental Biology, 53(2-3), 303-322. Vaziri, H., Dessain, S. K., Eaton, E. N., Imai, S. I., Frye, R. A., Pandita, T. K., ... & Weinberg, R. A. (2001). hSIR2SIRT1 functions as an NAD-dependent p53 deacetylase. Cell, 107(2), 149-159. Wang, C., Yang, W., Dong, F., Guo, Y., Tan, J., Ruan, S., & Huang, T. (2017). The prognostic role of Sirt1 expression in solid malignancies: a meta-analysis. Oncotarget, 8(39), 66343. Wang, X., Yang, B., & Ma, B. (2016). The UCA1/miR-204/Sirt1 axis modulates docetaxel sensitivity of prostate cancer cells. Cancer chemotherapy and pharmacology, 78(5), 1025-1031. Wilking, M. J., Singh, C., Nihal, M., Zhong, W., & Ahmad, N. (2014). SIRT1 deacetylase is overexpressed in human melanoma and its small molecule inhibition imparts anti-proliferative response via p53 activation. Archives of biochemistry and biophysics, 563, 94-100. Yan, X., Liu, X., Wang, Z., Cheng, Q., Ji, G., Yang, H., ... & Pei, X. (2019). MicroRNA-486-5p functions as a tumor suppressor of proliferation and cancer stem-like cell properties by targeting Sirt1 in liver cancer. Oncology reports, 41(3), 1938-1948. Yang, X., Yang, Y., Gan, R., Zhao, L., Li, W., Zhou, H., ... & Meng, Q. H. (2014). Down-regulation of mir-221 and mir-222 restrain prostate cancer cell proliferation and migration that is partly mediated by activation of SIRT1. PloS one, 9(6), e98833. Yao, C., Liu, J., Wu, X., Tai, Z., Gao, Y., Zhu, Q., ... & Gao, S. (2016). Reducible self-assembling cationic polypeptide-based micelles mediate co-delivery of doxorubicin and microRNA-34a for androgen-independent prostate cancer therapy. Journal of Controlled Release, 232, 203-214. Zhang S, Zhang D, Yi C, Wang Y, Wang H, Wang J. (2016). MicroRNA-22 functions as a tumor suppressor by targeting SIRT1 in renal cell carcinoma. Oncol Rep. 35(1), 559-67. Zhang, Z. Y., Hong, D., Nam, S. H., Kim, J. M., Paik, Y. H., Joh, J. W., ... & Kim, S. J. (2015). SIRT1 regulates oncogenesis via a mutant p53-dependent pathway in hepatocellular carcinoma. Journal of hepatology, 62(1), 121-130. Zhang, S., Huang, S., Deng, C., Cao, Y., Yang, J., Chen, G., ... & Zou, X. (2017). Co-ordinated overexpression of SIRT1 and STAT3 is associated with poor survival outcome in gastric cancer patients. Oncotarget, 8(12), 18848. Zhou, J., Zhou, W., Kong, F., Xiao, X., Kuang, H., & Zhu, Y. (2017). microRNA-34a overexpression inhibits cell migration and invasion via regulating SIRT1 in hepatocellular carcinoma Corrigendum in/10.3892/ol. 2019.11048. Oncology letters, 14(6), 6950-6954. Zwaans, B. M., & Lombard, D. B. (2014). Interplay between sirtuins, MYC and hypoxia-inducible factor in cancer-associated metabolic reprogramming. Disease models & mechanisms, 7(9), 1023-1032.